PRKAG2 (Homo sapiens): relations recorded in PhosphoSitePlus

PRKAG2 controls phosphorylation of NEDD4L [PMID 21501591]; PDHA1 [PMID 18220336, 19276368, 19367720, 20044836, 20068231, 20164059 and 25 more]; RRN3 [PMID 19815529, 23186163, 28835357]; SKP2 [PMID 30413706, 33661942, 38396292]; SRSF1 [PMID 23186163, 32453427, 36417875]; STIM1 [PMID 16674116, 17137347, 18578522, 19367720, 19651622, 19690332 and 27 more]; TP53BP1 [PMID 17287340, 18452278, 20815410, 21413766, 21712546, 21983960 and 14 more].